microRNA: hsa-miR-214-5p
Species: Homo sapiens
Database: miRTarBase
Content: experimentally tested microRNA to target interactions; genes are those of the organism named

Repressed targets with strong evidence (9):
- CDC27 (cell division cycle 27): Luciferase reporter assay, Western blotting, qRT-PCR (site AGUUUCUUAUGAAUGACAGGCC); PMID 35098413
- CDK3 (cyclin dependent kinase 3): Luciferase reporter assay, qRT-PCR, Western blot; PMID 26498144
- CDK6 (cyclin dependent kinase 6): Luciferase reporter assay, qRT-PCR, Western blot; PMID 26498144
- E2F2 (E2F transcription factor 2): Luciferase reporter assay, qRT-PCR, Western blot; PMID 26498144
- IGF1R (insulin like growth factor 1 receptor): Luciferase reporter assay; PMID 27226530
- ITCH (itchy E3 ubiquitin protein ligase): Luciferase reporter assay, qRT-PCR, Western blot; PMID 25815880
- RASSF5 (Ras association domain family member 5): Luciferase reporter assay, qRT-PCR, Western blot; PMID 28290615
- SOX4 (SRY-box transcription factor 4): , Luciferase reporter assay, Western blotting, qRT-PCR (site UUAAUAUAACAUGACAGGCA); PMID 34863188
- TP53 (tumor protein p53): qRT-PCR, Western blot; PMID 25962755

Weak evidence from HITS-CLIP, PMID 19536157 (8):
C1D YTHDC1 TOM1 LRRC10 UBD CPT1A TRIP11 SLC35F6

Weak evidence from HITS-CLIP, PMID 21572407 (1):
- IGF2BP1 (insulin like growth factor 2 mRNA binding protein 1)

Weak evidence from HITS-CLIP, PMID 23313552 (28):
EXOSC2 ZNF154 MANSC1 PIGP AIFM2 ZNF17 PRKCA ALDH6A1 NUDT7 STX16 ZNF681 COX6B1 RAD51 SLC2A1 GARIN1A RAB13 NCMAP GABPB1 OTUD7B KIAA1328 ZBTB8B TACO1 SPAST ADIPOQ NT5C2
PDE6A SIT1 SLC1A5

Weak evidence from HITS-CLIP, PMID 23706177 (1):
- BLOC1S3 (biogenesis of lysosomal organelles complex 1 subunit 3)

Weak evidence from HITS-CLIP, PMID 23824327 (110):
ACOT2, AGO3, AKAP5, ANAPC16, ARSK, BAG2, CAPN7, CASTOR2, CBS, CEP57L1, COL8A1, CPE, CTBS, CYP20A1, CYP51A1, DENND6B, DNAL1, DTD2, EHD2, ELK1, ELP6, EMC2, EMC3, EMP2, FBXO36,
FRRS1, FUS, GALNT2, GBX2, GINM1, GJD3, GLRX2, GPC4, GREB1, HAUS5, HECTD3, HSPA14, HSPA2, IFT54, IGF1, INAVA, KCNE4, KIF1C, KLHL21, LIPC, MED16, MED28, METTL27, MLH1, MOB1A,
NCBP3, NCKIPSD, NDUFA7, NECAB3, NICN1, NMNAT1, NUDCD2, OLFML2A, PAFAH1B2, PCBD2, PDE12, PDE6B, PDP2, PEX2, PLEKHH1, POPDC2, PPTC7, PRECSIT, PRICKLE1, PTDSS2, RAET1E, RBBP9, RBMS2, RD3, RDH10,
RPL7L1, SCUBE3, SHROOM3, SLC38A7, SMARCC2, SNAPC3, SORD, SPC24, SRP19, STK4, STRIP2, STX4, SVIP, SYNJ2, TAF8, TBL2, TMEM185B, TMEM192, TMEM216, TOX4, TRAF3IP2, TTC28, ULK2, VPS8, WDR55,
ZBTB3, ZC3HAV1L, ZFP62, ZFYVE9, ZNF284, ZNF490, ZNF556, ZNF716, ZNF770, ZNF8

Weak evidence from HITS-CLIP, PMID 27418678 (2):
INHBA, KCNJ5

Weak evidence from HITS-CLIP, PMID 28735896 (2):
ADCY5, ECE1

Weak evidence from PAR-CLIP, PMID 20371350 (3):
RPS26, VAV3, YEATS4

Weak evidence from PAR-CLIP, PMID 21572407 (2):
- FOSL2 (FOS like 2, AP-1 transcription factor subunit)
- C18orf32 (chromosome 18 open reading frame 32)

Weak evidence from PAR-CLIP, PMID 22012620 (2):
- CCR2 (C-C motif chemokine receptor 2)
- PSAPL1 (prosaposin like 1)

Weak evidence from PAR-CLIP, PMID 23446348 (6):
- AVL9 (AVL9 cell migration associated)
- HNRNPF (heterogeneous nuclear ribonucleoprotein F)
- ISCA2 (iron-sulfur cluster assembly 2)
- MON1B (MON1 vesicular trafficking associated B)
- RBM4B (RNA binding motif protein 4B)
- VDR (vitamin D receptor)

Weak evidence from PAR-CLIP, PMID 23592263 (6):
TBXA2R, PHAX, M6PR, UBE2B, SCD, PPP6R1

Weak evidence from PAR-CLIP, PMID 24398324 (3):
CCND1, GGA3, SEMA4C

Weak evidence from PAR-CLIP, PMID 26701625 (5):
SOCS7 UNC5B MKNK2 ACBD7 RPL13A

Weak evidence from PAR-CLIP, PMID 27292025 (2):
PSENEN, ZNF394
